Transcription factor: ZNF24 (zinc finger protein 24)
Species: Homo sapiens
Database: CollecTRI
Content: signed transcription factor to target gene interactions collected from curated and text-mined resources

Activated targets (2):
- CTNNB1 (catenin beta 1): ExTRI, NTNU curated, TRRUST; PMID 22213192, 24224020
- CCND1 (cyclin D1): ExTRI, TRRUST; PMID 22213192

Repressed targets (2):
- PDGFRB (platelet derived growth factor receptor beta): ExTRI, NTNU curated, TRRUST; PMID 20510677
- VEGFA (vascular endothelial growth factor A): ExTRI, TRRUST; PMID 17875714, 20510677, 23212515

Targets with no sign in the literature, counted as activated by default (1):
- MSLN (mesothelin): TRRUST; PMID 23025254
